Naltrexone
Felis catus, Comparative Toxicogenomics Database, MeSH D009271

Effects on cell and tissue processes:
- Naltrexone inhibits the reaction [paracymethadol results in decreased regulation of blood pressure], in Blood Vessels (PMID 6166807)
- Naltrexone inhibits the reaction [paracymethadol results in decreased regulation of heart rate], in Heart (PMID 6166807)
